MNXR137560: Polyphosphate-glucokinase-reversible

Reaction: diphosphate (MNXM11) + D-glucose 6-phosphate (MNXM1364111) = D-glucose (MNXM1364061) + triphosphate (MNXM332)
Mass and charge balanced.
Compounds:
- diphosphate (MNXM11; chebi:33019), HO7P2, charge -3, SMILES [H]OP(=O)([O-])OP(=O)([O-])[O-]
- D-glucose 6-phosphate (MNXM1364111; chebi:61548), C6H11O9P, charge -2, SMILES O=P([O-])([O-])OC[C@H]1OC(O)[C@H](O)[C@@H](O)[C@@H]1O
- D-glucose (MNXM1364061; chebi:4167), C6H12O6, charge 0, SMILES OC[C@H]1OC(O)[C@H](O)[C@@H](O)[C@@H]1O
- triphosphate (MNXM332; chebi:18036), O10P3, charge -5, SMILES O=P([O-])([O-])OP(=O)([O-])OP(=O)([O-])[O-]

The same reaction in each source database:
- ModelSEED rxn13519 (Polyphosphate-glucokinase-reversible; PPGKr): D-Glucose + Triphosphate = PPi + H+ + D-glucose-6-phosphate
- VMH GLKKpppi: D-glucose + triphosphate(5-) => h + Diphosphate + D-Glucose 6-phosphate
